Organism: Homo sapiens
Source: CORUM
Cell line: HT1080 cells; HeLa cells
Purification: affinity chromatography technology; two hybrid
Reference: PMID 11137014

Subunits (3):
- RAB8A (RAB8A, member RAS oncogene family): Ras-related protein Rab-8A
- HTT (huntingtin): Huntingtin
- OPTN (optineurin): Optineurin

Complex: HTT-OPTN-RAB8A complex
Huntingtin has been shown to localise to the plasma membrane, the trans-Golgi network and to vesicles in the cytoplasm. It interacts with HIP1, a protein that links membrane vesicles to the actin cytoskeleton. Coexpressed FIP-2 and Huntingtin enhanced the recruitment of Huntingtin to Rab8-positive vesicular structures, and FIP-2 promoted cell polarisation in a similar way to Rab8. This complex probably involved in membrane trafficking and cellular morphogenesis.
Synonyms: HD-OPTN-RAB8A complex
Functions: cell morphogenesis; vesicle-mediated transport
Disease: Huntington's disease is characterised by the death of cortical and striatal neurons, and is the result of an expanded polyglutamine tract in the Huntingtin protein.
